Equation: 3-(4-hydroxyphenyl)pyruvate + H(+) = (4-hydroxyphenyl)acetaldehyde + CO2
Left side:
- 3-(4-hydroxyphenyl)pyruvate: CHEBI:36242; formula C9H7O4, charge -1; SMILES O=C([O-])C(=O)Cc1ccc(O)cc1
- H(+) [hydron]: CHEBI:15378; formula H, charge 1; SMILES [H+]
Right side:
- (4-hydroxyphenyl)acetaldehyde: CHEBI:15621; formula C8H8O2, charge 0; SMILES O=CCc1ccc(O)cc1
- CO2 [carbon dioxide]: CHEBI:16526; formula CO2, charge 0; SMILES O=C=O
Reaction SMILES (left to right): O=C([O-])C(=O)CC1=CC=C(O)C=C1.[H+]>>[H]C(=O)CC1=CC=C(O)C=C1.O=C=O
Status: approved, chemically balanced.
Specific form of: a 2-oxocarboxylate + H(+) = an aldehyde + CO2 (RHEA:11628)

Enzymes curated in Swiss-Prot (1 proteins, 1 organisms):
- Saccharomyces cerevisiae (strain ATCC 204508 / S288c) (Baker's yeast): ARO10 (Q06408; experimental; PMID:21501384)

Literature: PMID:21501384

Enzyme classification: EC 4.1.1.80, 4-hydroxyphenylpyruvate decarboxylase
Gene Ontology function: GO:0050546 4-hydroxyphenylpyruvate decarboxylase activity
Cross-references: MetaCyc 4.1.1.80-RXN; KEGG R03341
Comment: Published in: Z. Naturforsch. C: Biosci. 42 (1987) 319–332. "Distant precursors of benzylisoquinoline alkaloids and their enzymatic formation." Rueffer, M. and Zenk, M.H.
Rhea entry RHEA:18697.
